Spiperone
Cavia porcellus, Comparative Toxicogenomics Database, MeSH D013134

Spiperone binds to protein:
- DRD2 (PMID 6147851)
